Relations of Homo sapiens RNPC3 in Comparative Toxicogenomics Database, through Pathway Commons
This database curates links between chemicals and genes. Its gene-to-gene pairs are inferred by rule, often only because both genes are linked to the same chemical, so the cited papers may not show a direct effect.

RNPC3 has its expression controlled by NOG [PMID 27188386].
RNPC3 is affected by 2,3,7,8-tetrachlorodibenzodioxine [PMID 22574217]; CGP 52608 [PMID 28238834]; FR900359 [PMID 37730182]; N(alpha)-methyl-L-tryptophan [PMID 31054353]; aflatoxin B1 [PMID 27153756]; benzo[a]pyrene diol epoxide I [PMID 20018196]; bisphenol A [PMID 22576693, 25047013, 30816183, 33221593, 35192832, 36232920]; caffeine [PMID 35688186]; crocidolite asbestos [PMID 29279043, 29523930]; cyclosporin A [PMID 20106945]; deguelin [PMID 33512557]; dicrotophos [PMID 28302478]; dorsomorphin [PMID 27188386]; doxorubicin [PMID 29803840]; leflunomide [PMID 28988120]; quercetin [PMID 35688186]; sunitinib [PMID 31533062]; trichostatin A [PMID 26272509, 27188386]; urethane [PMID 28818685]; valproic acid [PMID 23179753, 26272509, 27188386, 29154799].
RNPC3 is in a complex with RORA.